Compound: Levan
KEGG compound C06215
Also called: (2,6-beta-D-Fructosyl)n; Levan n; 2,6-beta-D-Fructan; (2,6-beta-D-Fructosyl)n+1

[Properties]
Formula: C12H22O11(C6H10O5)n

[Reactions]
D-Glucose + Levan <=> Sucrose + Levan (R05140, EC 2.4.1.10)
H2O + Levan(m+n) <=> Levan(m) + Levan(n) (R05624, EC 3.2.1.65)
Levan + H2O <=> Levan + Levanbiose (R10784, EC 3.2.1.64)
Levan <=> Levanbiose (R11311, EC 3.2.1.65)

[Pathways]
Starch and sucrose metabolism (map00500)

[Comment]
Same as: G10499

[Cross-references]
CAS: 9013-95-0
PubChem: 8461
ChEBI: 16703 28796
